Organism: Homo sapiens

Ligands in cell-cell communication lists:
1. GDF9 (Growth/differentiation factor 9): listed by CellChatDB (via LIANA), CellChatDB v2, Cellinker (via LIANA), LIANA consensus, OmniPath ligrecextra; GDF signalling; secreted signaling; KEGG: hsa04350; PMID 12135884

Receptor: ACVR1B+BMPR2